MXD4 (MAX dimerization protein 4)
Signalling relations curated in SPIKE. Organism: Homo sapiens.

- Interacts with: TCP10L (IP) [PMID 16189514]; MAX (IP) [PMID 16189514]